Curated chemical-gene interactions, Comparative Toxicogenomics Database (part 4 of 6)
Organism: Danio rerio

- [the compound results in increased abundance of Particulate Matter] which results in decreased expression of KTN1 protein (PMID 34057650)
- [the compound results in increased abundance of Particulate Matter] which results in decreased expression of KYAT3.2 mRNA (PMID 34057650)
- [the compound results in increased abundance of Particulate Matter] which results in decreased expression of LEG1.1 mRNA (PMID 34057650)
- [the compound results in increased abundance of Particulate Matter] which results in decreased expression of LGALS1L1 protein (PMID 34057650)
- [the compound results in increased abundance of Particulate Matter] which results in increased expression of LGALS1L1 mRNA (PMID 34057650, 36371460)
- [the compound results in increased abundance of Particulate Matter] which results in decreased expression of LGALS2B mRNA (PMID 36371460)
- [the compound results in increased abundance of Particulate Matter] which results in decreased expression of LGALS2B protein (PMID 34057650)
- [the compound results in increased abundance of Particulate Matter] which results in increased expression of LGALS3B mRNA (PMID 34057650)
- [the compound results in increased abundance of Particulate Matter] which results in decreased expression of LGALS3BP.1 mRNA (PMID 34057650, 36371460)
- [the compound results in increased abundance of Particulate Matter] which results in decreased expression of LGALS3BP.1 protein (PMID 34057650)
- [the compound results in increased abundance of Particulate Matter] which results in decreased expression of LGI3 mRNA (PMID 34057650)
- [the compound results in increased abundance of Particulate Matter] which results in decreased expression of LGSN mRNA (PMID 34057650)
- [the compound results in increased abundance of Particulate Matter] which results in increased expression of LIPG mRNA (PMID 34057650)
- [the compound results in increased abundance of Particulate Matter] which results in decreased expression of LMNB1 protein (PMID 34057650)
- [the compound results in increased abundance of Particulate Matter] which results in increased expression of LONRF1 mRNA (PMID 34057650)
- [the compound results in increased abundance of Particulate Matter] which results in decreased expression of LRATB.2 mRNA (PMID 34057650)
- [the compound results in increased abundance of Particulate Matter] which results in decreased expression of LRRC1 protein (PMID 34057650)
- [the compound results in increased abundance of Particulate Matter] which results in increased expression of LYSMD4 mRNA (PMID 34057650)
- [the compound results in increased abundance of Particulate Matter] which results in decreased expression of LYZ mRNA (PMID 34057650)
- [the compound results in increased abundance of Particulate Matter] which results in increased expression of MALA.2 mRNA (PMID 34057650)
- [the compound results in increased abundance of Particulate Matter] which results in increased expression of MAP7D3 protein (PMID 34057650)
- [the compound results in increased abundance of Particulate Matter] which results in decreased expression of MAPTA protein (PMID 34057650)
- [the compound results in increased abundance of Particulate Matter] which results in decreased expression of MAPTB protein (PMID 34057650)
- [the compound results in increased abundance of Particulate Matter] which results in decreased expression of MARK1 protein (PMID 34057650)
- [the compound results in increased abundance of Particulate Matter] which results in increased expression of MAT2AB mRNA (PMID 34057650)
- [the compound results in increased abundance of Particulate Matter] which results in decreased expression of MATN1 mRNA (PMID 34057650)
- [the compound results in increased abundance of Particulate Matter] which results in decreased expression of MATN1 protein (PMID 34057650)
- [the compound results in increased abundance of Particulate Matter] which results in decreased expression of MATN3A protein (PMID 34057650)
- [the compound results in increased abundance of Particulate Matter] which results in decreased expression of MB protein (PMID 34057650)
- [the compound results in increased abundance of Particulate Matter] which results in decreased expression of MBPA mRNA (PMID 36371460)
- [the compound results in increased abundance of Particulate Matter] which results in increased expression of MC1R mRNA (PMID 34057650)
- [the compound results in increased abundance of Particulate Matter] which results in increased expression of MCM7 protein (PMID 34057650)
- [the compound results in increased abundance of Particulate Matter] which results in increased expression of ME1 protein (PMID 34057650)
- [the compound results in increased abundance of Particulate Matter] which results in increased expression of MEOX2B mRNA (PMID 34057650)
- [the compound results in increased abundance of Particulate Matter] which results in increased expression of MGST1.2 mRNA (PMID 34057650)
- [the compound results in increased abundance of Particulate Matter] which results in increased expression of MGST3B mRNA (PMID 34057650)
- [the compound results in increased abundance of Particulate Matter] which results in increased expression of MIA protein (PMID 34057650)
- [the compound results in increased abundance of Particulate Matter] which results in decreased expression of MINDY2 protein (PMID 34057650)
- [the compound results in increased abundance of Particulate Matter] which results in decreased expression of MIPB mRNA (PMID 34057650)
- [the compound results in increased abundance of Particulate Matter] which results in increased expression of MMP13A mRNA (PMID 34057650)
- [the compound results in increased abundance of Particulate Matter] which results in increased expression of MMP9 mRNA (PMID 34057650)
- [the compound results in increased abundance of Particulate Matter] which results in decreased expression of MON1BB protein (PMID 34057650)
- [the compound results in increased abundance of Particulate Matter] which results in increased expression of MOXD1L mRNA (PMID 34057650)
- [the compound results in increased abundance of Particulate Matter] which results in decreased expression of MPX protein (PMID 34057650)
- [the compound results in increased abundance of Particulate Matter] which results in increased expression of MRPL34 mRNA (PMID 34057650)
- [the compound results in increased abundance of Particulate Matter] which results in decreased expression of MRPL53 protein (PMID 34057650)
- [the compound results in increased abundance of Particulate Matter] which results in increased expression of MRPS2 protein (PMID 34057650)
- [the compound results in increased abundance of Particulate Matter] which results in increased expression of MS4A17A.8 mRNA (PMID 34057650)
- [the compound results in increased abundance of Particulate Matter] which results in decreased expression of MSI1B protein (PMID 34057650)
- [the compound results in increased abundance of Particulate Matter] which results in decreased expression of MSI2B protein (PMID 34057650)
- [the compound results in increased abundance of Particulate Matter] which results in increased expression of MSMO1 mRNA (PMID 34057650)
- [the compound results in increased abundance of Particulate Matter] which results in increased expression of MSX2B mRNA (PMID 34057650)
- [the compound results in increased abundance of Particulate Matter] which results in increased expression of MT2 mRNA (PMID 34057650)
- [the compound results in increased abundance of Particulate Matter] which results in increased expression of MTHFD1L protein (PMID 34057650)
- [the compound results in increased abundance of Particulate Matter] which results in increased expression of MTMR1A protein (PMID 34057650)
- [the compound results in increased abundance of Particulate Matter] which results in decreased expression of MTPN protein (PMID 34057650)
- [the compound results in increased abundance of Particulate Matter] which results in decreased expression of MVDA protein (PMID 34057650)
- [the compound results in increased abundance of Particulate Matter] which results in increased expression of MYBPC2A mRNA (PMID 34057650)
- [the compound results in increased abundance of Particulate Matter] which results in decreased expression of MYDGF protein (PMID 34057650)
- [the compound results in increased abundance of Particulate Matter] which results in increased expression of MYF6 mRNA (PMID 34057650)
- [the compound results in increased abundance of Particulate Matter] which affects the expression of MYHZ1.1 mRNA (PMID 36371460)
- [the compound results in increased abundance of Particulate Matter] which results in decreased expression of MYL1 protein (PMID 34057650)
- [the compound results in increased abundance of Particulate Matter] which results in decreased expression of MYL10 mRNA (PMID 36371460)
- [the compound results in increased abundance of Particulate Matter] which results in decreased expression of MYL13 mRNA (PMID 36371460)
- [the compound results in increased abundance of Particulate Matter] which results in decreased expression of MYL13 protein (PMID 34057650)
- [the compound results in increased abundance of Particulate Matter] which results in decreased expression of MYL2A protein (PMID 34057650)
- [the compound results in increased abundance of Particulate Matter] which results in decreased expression of MYL2B protein (PMID 34057650)
- [the compound results in increased abundance of Particulate Matter] which results in increased expression of MYLIPB mRNA (PMID 34057650)
- [the compound results in increased abundance of Particulate Matter] which results in increased expression of MYLPFA mRNA (PMID 36371460)
- [the compound results in increased abundance of Particulate Matter] which results in decreased expression of MYO6A protein (PMID 34057650)
- [the compound results in increased abundance of Particulate Matter] which results in decreased expression of MYOZ2A protein (PMID 34057650)
- [the compound results in increased abundance of Particulate Matter] which results in increased expression of NAGA protein (PMID 34057650)
- [the compound results in increased abundance of Particulate Matter] which results in decreased expression of NANSB mRNA (PMID 34057650)
- [the compound results in increased abundance of Particulate Matter] which results in decreased expression of NAP1L4B protein (PMID 34057650)
- [the compound results in increased abundance of Particulate Matter] which results in decreased expression of NCALDB protein (PMID 34057650)
- [the compound results in increased abundance of Particulate Matter] which results in decreased expression of NCAM1B protein (PMID 34057650)
- [the compound results in increased abundance of Particulate Matter] which results in increased expression of NCEH1B.1 mRNA (PMID 34057650)
- [the compound results in increased abundance of Particulate Matter] which results in decreased expression of NCK1B protein (PMID 34057650)
- [the compound results in increased abundance of Particulate Matter] which results in decreased expression of NCL protein (PMID 34057650)
- [the compound results in increased abundance of Particulate Matter] which results in decreased expression of NDRG1B protein (PMID 34057650)
- [the compound results in increased abundance of Particulate Matter] which results in decreased expression of NDRG3A protein (PMID 34057650)
- [the compound results in increased abundance of Particulate Matter] which results in decreased expression of NDRG3B protein (PMID 34057650)
- [the compound results in increased abundance of Particulate Matter] which results in decreased expression of NDRG4 protein (PMID 34057650)
- [the compound results in increased abundance of Particulate Matter] which results in decreased expression of NDUFA10 protein (PMID 34057650)
- [the compound results in increased abundance of Particulate Matter] which results in decreased expression of NDUFS8A protein (PMID 34057650)
- [the compound results in increased abundance of Particulate Matter] which results in increased expression of NEB protein (PMID 34057650)
- [the compound results in increased abundance of Particulate Matter] which results in decreased expression of NECAB1 protein (PMID 34057650)
- [the compound results in increased abundance of Particulate Matter] which results in decreased expression of NECTIN1B protein (PMID 34057650)
- [the compound results in increased abundance of Particulate Matter] which results in decreased expression of NEFMA protein (PMID 34057650)
- [the compound results in increased abundance of Particulate Matter] which results in decreased expression of NEFMB protein (PMID 34057650)
- [the compound results in increased abundance of Particulate Matter] which results in increased expression of NEIL1 mRNA (PMID 34057650)
- [the compound results in increased abundance of Particulate Matter] which results in increased expression of NEU3.2 mRNA (PMID 34057650)
- [the compound results in increased abundance of Particulate Matter] which results in decreased expression of NEUROD1 mRNA (PMID 34057650)
- [the compound results in increased abundance of Particulate Matter] which results in increased expression of NFE2L2A mRNA (PMID 34057650)
- [the compound results in increased abundance of Particulate Matter] which results in increased expression of NFE2L2B mRNA (PMID 34057650)
- [the compound results in increased abundance of Particulate Matter] which results in decreased expression of NFIL3-2 mRNA (PMID 34057650)
- [the compound results in increased abundance of Particulate Matter] which results in decreased expression of NFIL3-5 mRNA (PMID 34057650)
- [the compound results in increased abundance of Particulate Matter] which results in decreased expression of NGS protein (PMID 34057650)
- [the compound results in increased abundance of Particulate Matter] which results in decreased expression of NID1A protein (PMID 34057650)
- [the compound results in increased abundance of Particulate Matter] which results in increased expression of NIFK mRNA (PMID 34057650)
- [the compound results in increased abundance of Particulate Matter] which results in decreased expression of NKIRAS2 protein (PMID 34057650)
- [the compound results in increased abundance of Particulate Matter] which results in decreased expression of NKL.1 mRNA (PMID 36371460)
- [the compound results in increased abundance of Particulate Matter] which results in decreased expression of NLGN2B protein (PMID 34057650)
- [the compound results in increased abundance of Particulate Matter] which results in decreased expression of NLGN3B protein (PMID 34057650)
- [the compound results in increased abundance of Particulate Matter] which results in decreased expression of NME2A protein (PMID 34057650)
- [the compound results in increased abundance of Particulate Matter] which results in increased expression of NMNAT1 mRNA (PMID 34057650)
- [the compound results in increased abundance of Particulate Matter] which results in increased expression of NOL12 mRNA (PMID 34057650)
- [the compound results in increased abundance of Particulate Matter] which results in increased expression of NOTUM1A mRNA (PMID 34057650)
- [the compound results in increased abundance of Particulate Matter] which results in decreased expression of NP protein (PMID 34057650)
- [the compound results in increased abundance of Particulate Matter] which results in increased expression of NPPC mRNA (PMID 34057650)
- [the compound results in increased abundance of Particulate Matter] which results in increased expression of NQO1 mRNA (PMID 34057650)
- [the compound results in increased abundance of Particulate Matter] which results in increased expression of NR1D1 mRNA (PMID 34057650)
- [the compound results in increased abundance of Particulate Matter] which results in decreased expression of NR1D4B mRNA (PMID 34057650)
- [the compound results in increased abundance of Particulate Matter] which results in decreased expression of NRL mRNA (PMID 34057650)
- [the compound results in increased abundance of Particulate Matter] which results in decreased expression of NSMCE4A protein (PMID 34057650)
- [the compound results in increased abundance of Particulate Matter] which results in increased expression of NT5C2L1 protein (PMID 34057650)
- [the compound results in increased abundance of Particulate Matter] which results in decreased expression of NT5DC1 protein (PMID 34057650)
- [the compound results in increased abundance of Particulate Matter] which results in decreased expression of NUP43 protein (PMID 34057650)
- [the compound results in increased abundance of Particulate Matter] which results in decreased expression of NUP62L protein (PMID 34057650)
- [the compound results in increased abundance of Particulate Matter] which results in decreased expression of NUP98 protein (PMID 34057650)
- [the compound results in increased abundance of Particulate Matter] which results in increased expression of OAZ2B mRNA (PMID 34057650)
- [the compound results in increased abundance of Particulate Matter] which results in decreased expression of OBI1 protein (PMID 34057650)
- [the compound results in increased abundance of Particulate Matter] which results in increased expression of ODF3L2A mRNA (PMID 34057650)
- [the compound results in increased abundance of Particulate Matter] which results in decreased expression of OGDHA protein (PMID 34057650)
- [the compound results in increased abundance of Particulate Matter] which results in decreased expression of OGT.1 protein (PMID 34057650)
- [the compound results in increased abundance of Particulate Matter] which results in decreased expression of OLFM1B protein (PMID 34057650)
- [the compound results in increased abundance of Particulate Matter] which results in decreased expression of OLIG1 protein (PMID 34057650)
- [the compound results in increased abundance of Particulate Matter] which results in decreased expression of OMPA protein (PMID 34057650)
- [the compound results in increased abundance of Particulate Matter] which results in decreased expression of OPN1LW1 mRNA (PMID 34057650)
- [the compound results in increased abundance of Particulate Matter] which results in increased expression of OPN1MW2 mRNA (PMID 34057650)
- [the compound results in increased abundance of Particulate Matter] which results in decreased expression of OPN4.1 mRNA (PMID 34057650)
- [the compound results in increased abundance of Particulate Matter] which results in decreased expression of OPN6A mRNA (PMID 34057650)
- [the compound results in increased abundance of Particulate Matter] which results in increased expression of OPRD1B mRNA (PMID 34057650)
- [the compound results in increased abundance of Particulate Matter] which results in decreased expression of OPTC protein (PMID 34057650)
- [the compound results in increased abundance of Particulate Matter] which results in decreased expression of OSBPL11 protein (PMID 34057650)
- [the compound results in increased abundance of Particulate Matter] which results in increased expression of OSGN1 mRNA (PMID 34057650)
- [the compound results in increased abundance of Particulate Matter] which results in increased expression of OTOP1 mRNA (PMID 34057650)
- [the compound results in increased abundance of Particulate Matter] which results in decreased expression of OTOS protein (PMID 34057650)
- [the compound results in increased abundance of Particulate Matter] which results in decreased expression of OTUB1B protein (PMID 34057650)
- [the compound results in increased abundance of Particulate Matter] which results in increased expression of OVOL1 mRNA (PMID 34057650)
- [the compound results in increased abundance of Particulate Matter] which results in increased expression of OXGR1A.1 mRNA (PMID 34057650)
- [the compound results in increased abundance of Particulate Matter] which results in decreased expression of OXT mRNA (PMID 34057650)
- [the compound results in increased abundance of Particulate Matter] which results in decreased expression of P4HA1A protein (PMID 34057650)
- [the compound results in increased abundance of Particulate Matter] which results in increased expression of PACRG mRNA (PMID 34057650)
- [the compound results in increased abundance of Particulate Matter] which results in decreased expression of PAF1 protein (PMID 34057650)
- [the compound results in increased abundance of Particulate Matter] which results in increased expression of PAICS protein (PMID 34057650)
- [the compound results in increased abundance of Particulate Matter] which results in decreased expression of PALM1A protein (PMID 34057650)
- [the compound results in increased abundance of Particulate Matter] which results in decreased expression of PALS2B protein (PMID 34057650)
- [the compound results in increased abundance of Particulate Matter] which results in increased expression of PAPPAA mRNA (PMID 34057650)
- [the compound results in increased abundance of Particulate Matter] which results in decreased expression of PAXIP1 protein (PMID 34057650)
- [the compound results in increased abundance of Particulate Matter] which results in decreased expression of PBLD protein (PMID 34057650)
- [the compound results in increased abundance of Particulate Matter] which results in decreased expression of PBLDP protein (PMID 34057650)
- [the compound results in increased abundance of Particulate Matter] which results in decreased expression of PCDH19 protein (PMID 34057650)
- [the compound results in increased abundance of Particulate Matter] which results in decreased expression of PCDH1A protein (PMID 34057650)
- [the compound results in increased abundance of Particulate Matter] which results in increased expression of PCK1 mRNA (PMID 34057650, 36371460)
- [the compound results in increased abundance of Particulate Matter] which results in increased expression of PCK1 protein (PMID 34057650)
- [the compound results in increased abundance of Particulate Matter] which results in decreased expression of PCOLCEB mRNA (PMID 34057650)
- [the compound results in increased abundance of Particulate Matter] which results in decreased expression of PCOLCEB protein (PMID 34057650)
- [the compound results in increased abundance of Particulate Matter] which results in decreased expression of PCP4A protein (PMID 34057650)
- [the compound results in increased abundance of Particulate Matter] which results in increased expression of PCXB protein (PMID 34057650)
- [the compound results in increased abundance of Particulate Matter] which results in decreased expression of PDCA mRNA (PMID 34057650)
- [the compound results in increased abundance of Particulate Matter] which results in decreased expression of PDCB protein (PMID 34057650)
- [the compound results in increased abundance of Particulate Matter] which results in decreased expression of PDE6A mRNA (PMID 34057650)
- [the compound results in increased abundance of Particulate Matter] which results in decreased expression of PDE6C protein (PMID 34057650)
- [the compound results in increased abundance of Particulate Matter] which results in decreased expression of PDE6G mRNA (PMID 34057650)
- [the compound results in increased abundance of Particulate Matter] which results in decreased expression of PDE6GA mRNA (PMID 34057650)
- [the compound results in increased abundance of Particulate Matter] which results in increased expression of PDE6HA mRNA (PMID 36371460)
- [the compound results in increased abundance of Particulate Matter] which results in decreased expression of PDGFRA protein (PMID 34057650)
- [the compound results in increased abundance of Particulate Matter] which results in increased expression of PDIA2 mRNA (PMID 36371460)
- [the compound results in increased abundance of Particulate Matter] which results in increased expression of PDK2B mRNA (PMID 34057650)
- [the compound results in increased abundance of Particulate Matter] which results in decreased expression of PDXKA protein (PMID 34057650)
- [the compound results in increased abundance of Particulate Matter] which results in increased expression of PER1A mRNA (PMID 34057650)
- [the compound results in increased abundance of Particulate Matter] which results in increased expression of PER1B mRNA (PMID 34057650)
- [the compound results in increased abundance of Particulate Matter] which results in increased expression of PER2 mRNA (PMID 34057650)
- [the compound results in increased abundance of Particulate Matter] which results in increased expression of PER3 mRNA (PMID 34057650)
- [the compound results in increased abundance of Particulate Matter] which results in decreased expression of PFDN6 protein (PMID 34057650)
- [the compound results in increased abundance of Particulate Matter] which results in increased expression of PFN1 mRNA (PMID 36371460)
- [the compound results in increased abundance of Particulate Matter] which results in decreased expression of PGAM1A mRNA (PMID 36371460)
- [the compound results in increased abundance of Particulate Matter] which results in increased expression of PHETA2 mRNA (PMID 34057650)
- [the compound results in increased abundance of Particulate Matter] which results in decreased expression of PHF24 protein (PMID 34057650)
- [the compound results in increased abundance of Particulate Matter] which results in increased expression of PHKG1A mRNA (PMID 34057650)
- [the compound results in increased abundance of Particulate Matter] which results in increased expression of PIGK protein (PMID 34057650)
- [the compound results in increased abundance of Particulate Matter] which results in increased expression of PIR mRNA (PMID 34057650)
- [the compound results in increased abundance of Particulate Matter] which results in increased expression of PKHD1L1 mRNA (PMID 34057650)
- [the compound results in increased abundance of Particulate Matter] which results in decreased expression of PKLR mRNA (PMID 36371460)
- [the compound results in increased abundance of Particulate Matter] which results in decreased expression of PKLR protein (PMID 34057650)
- [the compound results in increased abundance of Particulate Matter] which results in decreased expression of PLA2G1B protein (PMID 34057650)
- [the compound results in increased abundance of Particulate Matter] which results in decreased expression of PLEKHA5 protein (PMID 34057650)

Compound: Vehicle Emissions (MeSH D001335)
